MNXR105777: Y+LAT2 Utilized transport

Reaction: L-valine [side 1] + Na(+) [side 1] + L-cysteine [side 2] = L-valine [side 2] + Na(+) [side 2] + L-cysteine [side 1]
Mass and charge balanced. Transport between compartments.
Compounds:
- L-valine (MNXM199; chebi:57762), C5H11NO2, charge 0, SMILES CC(C)[C@H]([NH3+])C(=O)[O-]
- Na(+) (MNXM27; chebi:29101), Na, charge 1, SMILES [Na+]
- L-cysteine (MNXM738068; chebi:35235), C3H7NO2S, charge 0, SMILES [NH3+][C@@H](CS)C(=O)[O-]

The same reaction in each source database:
- BiGG r1860 (Y+LAT2 Utilized transport): Sodium [cytosol] + L-Valine [cytosol] + L-Cysteine [extracellular] = L-Cysteine [cytosol] + Sodium [extracellular] + L-Valine [extracellular]
- VMH r1860: Sodium [extracellular] + L-cysteine [cytosol] + L-valine [extracellular] => Sodium [cytosol] + L-cysteine [extracellular] + L-valine [cytosol]
